(R)-pantothenate biosynthesis: steps and enzymes across species

Class: Cofactor biosynthesis. Curated in 633 organisms.

Sub-pathway: (R)-pantoate from 3-methyl-2-oxobutanoate
Step 1 of 2:
- 3-methyl-2-oxobutanoate hydroxymethyltransferase (EC 2.1.2.11), 515 proteins: (6R)-5,10-methylene-5,6,7,8-tetrahydrofolate + 3-methyl-2-oxobutanoate + H2O = 2-dehydropantoate + (6S)-5,6,7,8-tetrahydrofolate
- 3-methyl-2-oxobutanoate hydroxymethyltransferase 1 (EC 2.1.2.11), 12 proteins: (6R)-5,10-methylene-5,6,7,8-tetrahydrofolate + 3-methyl-2-oxobutanoate + H2O = 2-dehydropantoate + (6S)-5,6,7,8-tetrahydrofolate
- 3-methyl-2-oxobutanoate hydroxymethyltransferase 2 (EC 2.1.2.11), 12 proteins: (6R)-5,10-methylene-5,6,7,8-tetrahydrofolate + 3-methyl-2-oxobutanoate + H2O = 2-dehydropantoate + (6S)-5,6,7,8-tetrahydrofolate
- 3-methyl-2-oxobutanoate hydroxymethyltransferase 1, mitochondrial (EC 2.1.2.11), 2 proteins: (6R)-5,10-methylene-5,6,7,8-tetrahydrofolate + 3-methyl-2-oxobutanoate + H2O = 2-dehydropantoate + (6S)-5,6,7,8-tetrahydrofolate
- 3-methyl-2-oxobutanoate hydroxymethyltransferase 2, mitochondrial (EC 2.1.2.11), 2 proteins: (6R)-5,10-methylene-5,6,7,8-tetrahydrofolate + 3-methyl-2-oxobutanoate + H2O = 2-dehydropantoate + (6S)-5,6,7,8-tetrahydrofolate
- 3-methyl-2-oxobutanoate hydroxymethyltransferase 3 (EC 2.1.2.11), 1 protein: (6R)-5,10-methylene-5,6,7,8-tetrahydrofolate + 3-methyl-2-oxobutanoate + H2O = 2-dehydropantoate + (6S)-5,6,7,8-tetrahydrofolate
- Probable 3-methyl-2-oxobutanoate hydroxymethyltransferase (EC 2.1.2.11), 1 protein: (6R)-5,10-methylene-5,6,7,8-tetrahydrofolate + 3-methyl-2-oxobutanoate + H2O = 2-dehydropantoate + (6S)-5,6,7,8-tetrahydrofolate
Step 2 of 2:
- 2-dehydropantoate 2-reductase (EC 1.1.1.169), 24 proteins: (R)-pantoate + NADP(+) = 2-dehydropantoate + NADPH + H(+)
- Putative 2-dehydropantoate 2-reductase (EC 1.1.1.169), 1 protein: (R)-pantoate + NADP(+) = 2-dehydropantoate + NADPH + H(+)
- Probable 2-dehydropantoate 2-reductase (EC 1.1.1.169), 1 protein: (R)-pantoate + NADP(+) = 2-dehydropantoate + NADPH + H(+)

Sub-pathway: beta-alanine from L-aspartate
Step 1 of 1:
- Aspartate 1-decarboxylase (EC 4.1.1.11), 403 proteins: L-aspartate + H(+) = beta-alanine + CO2
- Aspartate 1-decarboxylase 1 (EC 4.1.1.11), 5 proteins: L-aspartate + H(+) = beta-alanine + CO2
- Aspartate 1-decarboxylase 2 (EC 4.1.1.11), 5 proteins: L-aspartate + H(+) = beta-alanine + CO2

Sub-pathway: (R)-pantothenate from (R)-pantoate and beta-alanine
Step 1 of 1:
- Pantothenate synthetase (EC 6.3.2.1), 525 proteins: (R)-pantoate + beta-alanine + ATP = (R)-pantothenate + AMP + diphosphate + H(+)
- Bifunctional pantoate ligase/cytidylate kinase (EC 6.3.2.1, 2.7.4.25), 27 proteins: (R)-pantoate + beta-alanine + ATP = (R)-pantothenate + AMP + diphosphate + H(+); CMP + ATP = CDP + ADP; dCMP + ATP = dCDP + ADP
- Pantoate--beta-alanine ligase (EC 6.3.2.1), 6 proteins: (R)-pantoate + beta-alanine + ATP = (R)-pantothenate + AMP + diphosphate + H(+)
- Pantothenate synthetase 1 (EC 6.3.2.1), 2 proteins: (R)-pantoate + beta-alanine + ATP = (R)-pantothenate + AMP + diphosphate + H(+)
- Pantothenate synthetase 2 (EC 6.3.2.1), 2 proteins: (R)-pantoate + beta-alanine + ATP = (R)-pantothenate + AMP + diphosphate + H(+)
- Pantothenate synthetase 3 (EC 6.3.2.1), 1 protein: (R)-pantoate + beta-alanine + ATP = (R)-pantothenate + AMP + diphosphate + H(+)
- Pantothenate synthetase 4 (EC 6.3.2.1), 1 protein: (R)-pantoate + beta-alanine + ATP = (R)-pantothenate + AMP + diphosphate + H(+)
